Left side:
- (S)-lactate: CHEBI:16651; formula C3H5O3, charge -1; SMILES C[C@H](O)C(=O)[O-]
- O2 [dioxygen]: CHEBI:15379; formula O2, charge 0; SMILES O=O
Right side:
- pyruvate: CHEBI:15361; formula C3H3O3, charge -1; SMILES CC(=O)C(=O)[O-]
- H2O2 [hydrogen peroxide]: CHEBI:16240; formula H2O2, charge 0; SMILES OO
Reaction SMILES (left to right): C[C@H](O)C(=O)[O-].O=O>>CC(=O)C(=O)[O-].[H]OO[H]
Status: approved, chemically balanced.

Enzymes curated in Swiss-Prot (13 proteins, 12 organisms):
- Aerococcus viridans (strain ATCC 11563 / DSM 20340 / CCUG 4311 / JCM 20461 / NBRC 12219 / NCTC 8251 / M1): L-lactate oxidase (Q44467; physiological direction left-to-right; experimental; PMID:25423902, PMID:26260739, PMID:27302031, PMID:2818595, PMID:8589073)
- Alicycliphilus denitrificans (strain DSM 14773 / CIP 107495 / K601): Alide2_0580, L-lactate oxidase (F4G5A4; experimental; PMID:34555022)
- Arabidopsis thaliana (Mouse-ear cress): GLO4, Peroxisomal (S)-2-hydroxyacid oxidase GLO4 (Q9LJH5; physiological direction left-to-right; experimental; PMID:24408912); GLO2, Glycolate oxidase 2 (Q9LRS0; physiological direction left-to-right; experimental; PMID:21828292)
- Chlamydomonas reinhardtii (Chlamydomonas smithii): CHLRE_03g171300v5, L-lactate oxidase (F8WQN2; physiological direction left-to-right; experimental; PMID:21828292)
- Lacticaseibacillus rhamnosus (strain LMS2-1): HMPREF0539_2985, L-lactate oxidase (C2K1F0; physiological direction left-to-right; experimental; PMID:34555022)
- Lactobacillus jensenii: F6H94_08130, L-lactate oxidase (A0A5N1I561; physiological direction left-to-right; experimental; PMID:34555022)
- Lentilactobacillus hilgardii (strain ATCC 8290 / DSM 20176 / CCUG 30140 / JCM 1155 / KCTC 3500 / NBRC 15886 / NCIMB 8040 / NRRL B-1843 / 9): haox, L-lactate oxidase (C0XIJ3; physiological direction left-to-right; experimental; PMID:34555022)
- Lysinibacillus sphaericus (strain C3-41): Bsph_0911, L-lactate oxidase (B1HZY7; physiological direction left-to-right; experimental; PMID:34555022)
- Nostoc sp. (strain PCC 7120 / SAG 25.82 / UTEX 2576): lox, L-lactate oxidase (Q8Z0C8; physiological direction left-to-right; experimental; PMID:21828292)
- Roseobacter sp. (strain GAI101): RGAI101_4115, L-lactate oxidase (B7RR92; experimental; PMID:34555022)
- Streptococcus iniae (Streptococcus shiloi): lctO, L-lactate oxidase (O33655; physiological direction left-to-right; experimental; PMID:10508058)
- Talaromyces stipitatus (strain ATCC 10500 / CBS 375.48 / QM 6759 / NRRL 1006) (Penicillium stipitatum): TSTA_043820, L-lactate dehydrogenase (cytochrome) (B8MKR3; experimental; PMID:34555022)

Literature: PMID:10508058, PMID:8589073, PMID:2818595, PMID:34555022, PMID:24408912, PMID:27302031, PMID:18367206, PMID:17007814

These participants make up RHEA:55868: (S)-lactate + O2 = pyruvate + H2O2
Gene Ontology function: GO:0120572 L-lactate oxidase activity
Cross-references: MetaCyc LACTATE-2-MONOOXYGENASE-RXN
Specific form of: a (2S)-2-hydroxycarboxylate + O2 = a 2-oxocarboxylate + H2O2 (RHEA:16789); a secondary alcohol + O2 = a ketone + H2O2 (RHEA:23180)
